Protein FimG (fimG, b4319, UniProt P08190)

Organism: Escherichia coli K-12 MG1655
General function: cell adhesion
Specific function: Involved in regulation of length and mediation of adhesion of type 1 fimbriae (but not necessary for the production of fimbriae). Involved in the integration of FimH in the fimbriae.

Gene Ontology
Function: cell adhesion; pilus